Protein lipoylation via endogenous pathway in Bacillus thuringiensis (strain Al Hakam)

Class: Protein modification

Sub-pathway: protein N(6)-(lipoyl)lysine from octanoyl-[acyl-carrier-protein]
Member: Lipoyl synthase, gene lipA (BALH_4504), UniProt A0RKF7, EC 2.8.1.8
  [[Fe-S] cluster scaffold protein carrying a second [4Fe-4S](2+) cluster] + N(6)-octanoyl-L-lysyl-[protein] + 2 oxidized [2Fe-2S]-[ferredoxin] + 2 S-adenosyl-L-methionine + 4 H(+) = [[Fe-S] cluster scaffold protein] + N(6)-[(R)-dihydrolipoyl]-L-lysyl-[protein] + 4 Fe(3+) + 2 hydrogen sulfide + 2 5'-deoxyadenosine + 2 L-methionine + 2 reduced [2Fe-2S]-[ferredoxin] [RHEA:16585]
  Cofactors: [4Fe-4S] cluster
  Location: Cytoplasm
  Function: Catalyzes the radical-mediated insertion of two sulfur atoms into the C-6 and C-8 positions of the octanoyl moiety bound to the lipoyl domains of lipoate-dependent enzymes, thereby converting the octanoylated domains into lipoylated derivatives.
  Evidence for the pathway: by sequence model
